Automatic matches of the figure's words to Homo sapiens gene names (unchecked): TLR2, TLR4, IL1B, SIRT1

Caption: The proposed crosstalk between surface TLRs and dysregulated metabolic factors in diabetes, by interfering with NF-κB signaling pathway, and induced proinflammatory nuclear gene overexpression; e.g.IL-1β, IL-18, and TNF-α. Moreover, the figure illustrates the targeting of lactoferrin on PPAR-γ (cytoplasmic and nuclear) and SIRT-1 (intranuclear) via a controlling impact on TLR4 downstream NF-κB signaling pathway
Paper: Antidiabetic efficacy of lactoferrin in type 2 diabetic pediatrics; controlling impact on PPAR-γ, SIRT-1, and TLR4 downstream signaling pathway. Waleed A. Mohamed, et al. Diabetol Metab Syndr. 2018;10:89. PMC6280363, Fig. 3
Pathway figure: Crosstalk between surface TLRs and dysregulated metabolic factors in diabetes
